Curated chemical-gene interactions, Comparative Toxicogenomics Database
Organism: Oncorhynchus mykiss

The compound results in decreased expression of mRNA:
- CYP1A (PMID 20167346)

The compound results in decreased expression of protein:
- CYP1A (PMID 20167346)

Compound: dibenzothiophene (MeSH C016366)
